PKNOX1: innate immunity interactions
Curated in InnateDB. Organism: Homo sapiens.

Complex of 6 interactors (physical association). tandem affinity purification, fibroblast, embryonic fibroblast cell line, PMID 17623278
PKNOX1 interacts with PBX1 (physical association). anti tag coimmunoprecipitation, fibroblast, embryonic fibroblast cell line, PMID 21900201
PKNOX1 interacts with PLAU (physical association; PLAU dna). electrophoretic mobility supershift assay, epithelial cell, cervical cancer cell line, PMID 9482740
PKNOX1 interacts with POU2F1 (physical association). pull down, PMID 15138251